N-glycan degradation locus of Bacteroides thetaiotaomicron (PUL0119)
============================================================

Experimentally studied polysaccharide utilization locus (dbCAN-PUL).
Substrate: N-glycan
Direction: degradation
Organism: Bacteroides thetaiotaomicron
Genome: AE015928.1, 1999530-2002981
Loci: BT_1624-BT_1625
Evidence: recombinant protein expression, RNA-Seq, differential gene expression
PMID: 31160824
CAZyme families: CBM32|GH29
Paper: Complex N-glycan breakdown by gut Bacteroides involves an extensive enzymatic apparatus encoded by multiple co-regulated genetic loci. 31160824, Nat Microbiol. 2019 Sep;4(9):1571-1581. doi: 10.1038/s41564-019-0466-x. Epub 2019 Jun 3.

Glycans are the major carbon sources available to the human colonic microbiota. Numerous N-glycosylated proteins are found in the human gut, from both dietary and host sources, including immunoglobulins such as IgA that are secreted into the intestine at high levels. Here, we show that many mutualistic gut Bacteroides spp. have the capacity to utilize complex N-glycans (CNGs) as nutrients, including those from immunoglobulins. Detailed mechanistic studies using transcriptomic, biochemical, structural and genetic techniques reveal the pathway employed by Bacteroides thetaiotaomicron (Bt) for CNG degradation. The breakdown process involves an extensive enzymatic apparatus encoded by multiple non-adjacent loci and comprises 19 different carbohydrate-active enzymes from different families, including a CNG-specific endo-glycosidase activity. Furthermore, CNG degradation involves the activity of carbohydrate-active enzymes that have previously been implicated in the degradation of other classes of glycan. This complex and diverse apparatus provides Bt with the capacity to access the myriad different structural variants of CNGs likely to be found in the intestinal niche.

Genes in order:

BT_1624, 1-1548 (-)
BT_1625, 1635-3452 (-): CAZyme, CBM32 + GH29